FERM domain-containing protein 6
KEGG ortholog K16822
Symbol: FRMD6

Pathways:
Hippo signaling pathway (map04390)
Hippo signaling pathway - multiple species (map04392)

Genes in model organisms:
Homo sapiens (human): FRMD6
Mus musculus (house mouse): Frmd6
Caenorhabditis elegans (nematode): frm-7
Rattus norvegicus (rat): Frmd6
Danio rerio (zebrafish): frmd6

References:
Angus L et al. Willin/FRMD6 expression activates the Hippo signaling pathway kinases in mammals and antagonizes oncogenic YAP. Oncogene 31:238-50 (2012) doi:10.1038/onc.2011.224
